Pathway: 7-cyano-7-deazaguanine biosynthesis
Organism: Sodalis glossinidius (strain morsitans)

Class: Purine metabolism

Member: 7-cyano-7-deazaguanine synthase, gene queC (SG0676), UniProt Q2NV74, EC 6.3.4.20
  7-carboxy-7-carbaguanine + NH4(+) + 2 ATP => 7-cyano-7-carbaguanine + 2 AMP + 2 diphosphate + 2 H(+) [RHEA:27982]
  7-carboxy-7-carbaguanine + ATP + H(+) => 7-carboxyadenylyl-7-carbaguanine + diphosphate [RHEA:85175]
  7-carboxyadenylyl-7-carbaguanine + NH4(+) => 7-amido-7-carbaguanine + AMP + 2 H(+) [RHEA:85179]
  7-amido-7-carbaguanine + ATP => 7-iminomethyladenylyl-7-carbaguanine + diphosphate [RHEA:85183]
  7-iminomethyladenylyl-7-carbaguanine => 7-cyano-7-carbaguanine + AMP + H(+) [RHEA:85187]
  Cofactors: Zn(2+)
  Function: Catalyzes the ATP-dependent conversion of 7-carboxy-7-deazaguanine (CDG) to 7-cyano-7-deazaguanine (preQ(0)).
  Evidence for the pathway: by sequence model
